Organism: Bos taurus
Type: enzyme
General function: Involved in C-C chemokine receptor activity
Specific function: Receptor for the C-X-C chemokine CXCL12/SDF-1 that transduces a signal by increasing intracellular calcium ion levels and enhancing MAPK1/MAPK3 activation. Involved in the AKT signaling cascade (By similarity). Plays a role in regulation of cell migration, e.g. during wound healing. Acts as a receptor for extracellular ubiquitin; leading to enhanced intracellular calcium ions and reduced cellular cAMP levels. Binds bacterial lipopolysaccharide (LPS) et mediates LPS-induced inflammatory response, including TNF secretion by monocytes (By similarity). Involved in hematopoiesis and in cardiac ventricular septum formation. Also plays an essential role in vascularization of the gastrointestinal tract, probably by regulating vascular branching and/or remodeling processes in endothelial cells. Involved in cerebellar development. In the CNS, could mediate hippocampal-neuron survival (By similarity).

## Associated metabolites
Calcium

Protein: C-X-C chemokine receptor type 4 (gene CXCR4, UniProt P25930, BMDBP02727)